Pathway figure: Tumor Necrosis Factor’s Pathway in Crohn’s Disease: Potential for Intervention
Paper: Tumor Necrosis Factor’s Pathway in Crohn’s Disease: Potential for Intervention. Cristiano Pagnini, et al. Int J Mol Sci. 2021 Oct;22(19):10273. PMC8508644, F1

Caption: Schematic representation of the dichotomous role of TNF in CD pathogenesis. In the early phase of the inflammatory process, TNF has protective effects on the intestinal mucosa, whereas in the late phase of disease, TNF has consistent pro-inflammatory effects. For detailed description, please refer to the text.
